# Cyfluthrin
KEGG compound C10982

Properties:
  Formula: C22H18Cl2FNO3
  Exact mass: 433.0648
  Mol weight: 434.28

Classification:
  Pesticides > Pesticides > Insecticides > Pyrethroid insecticides

Comment:
  Same as: D07761

Cross-references:
  CAS: 68359-37-5
  PubChem: 13165
  ChEBI: 4034
  NIKKAJI: J18.756I
